MNXR144649: Ethanolaminephosphotransferase, yeast-specific

Reaction: 100 CMP (MNXM1103302) + phosphatidylethanolamine (MNXM115) = 100 CDP-ethanolamine (MNXM1103456) + 1,2-Diacylglycerol, yeast-specific (MNXM90149)
Not balanced or not checked.
Compounds:
- CMP (MNXM1103302; chebi:60377), C9H12N3O8P, charge -2, SMILES NC1=NC(=O)N([C@@H]2O[C@H](COP(=O)([O-])[O-])[C@@H](O)[C@H]2O)C=C1
- phosphatidylethanolamine (MNXM115; chebi:16038), C7H12NO8P*2, charge 0, SMILES [*]C(=O)OCC(COP(=O)(O)OCCN)OC([*])=O
- CDP-ethanolamine (MNXM1103456; chebi:57876), C11H19N4O11P2, charge -1, SMILES NC1=NC(=O)N([C@@H]2O[C@H](COP(=O)([O-])OP(=O)([O-])OCC[NH3+])[C@@H](O)[C@H]2O)C=C1
- 1,2-Diacylglycerol, yeast-specific (MNXM90149; seedM:cpd15192)

The same reaction in each source database:
- ModelSEED rxn09549 (Ethanolaminephosphotransferase, yeast-specific; ETHAPT_SC): CDPethanolamine + 0.01 1,2-Diacylglycerol, yeast-specific = CMP + 0.01 Phosphatidylethanolamine
